Pathway: glycine biosynthesis
Organism: Saccharophagus degradans (strain 2-40 / ATCC 43961 / DSM 17024)

Class: Amino-acid biosynthesis

Sub-pathway: glycine from L-serine
Step 1 of 1: Serine hydroxymethyltransferase, gene glyA (Sde_0417), UniProt Q21NP8, EC 2.1.2.1
  (6R)-5,10-methylene-5,6,7,8-tetrahydrofolate + glycine + H2O = (6S)-5,6,7,8-tetrahydrofolate + L-serine [RHEA:15481]
  Cofactors: pyridoxal 5'-phosphate
  Location: Cytoplasm
  Function: Catalyzes the reversible interconversion of serine and glycine with tetrahydrofolate (THF) serving as the one-carbon carrier. This reaction serves as the major source of one-carbon groups required for the biosynthesis of purines, thymidylate, methionine, and other important biomolecules. Also exhibits THF-independent aldolase activity toward beta-hydroxyamino acids, producing glycine and aldehydes, via a retro-aldol mechanism.
  Evidence for the pathway: by sequence model
